MNXR101494: Transport of Methionine by y+LAT1 or y+LAT2 with co-transporter of h in small intestine and kidney

Reaction: PMF (MNXM01) [side 1] + L-methionine (MNXM738804) [side 1] + L-arginine (MNXM739527) [side 2] = PMF (MNXM01) [side 2] + L-methionine (MNXM738804) [side 2] + L-arginine (MNXM739527) [side 1]
Mass and charge balanced. Transport between compartments.
Compounds:
- PMF (MNXM01; mnx:PMF), H, charge 1, SMILES [H+]
- L-methionine (MNXM738804; chebi:57844), C5H11NO2S, charge 0, SMILES CSCC[C@H]([NH3+])C(=O)[O-]
- L-arginine (MNXM739527; chebi:32682), C6H15N4O2, charge 1, SMILES NC(=[NH2+])NCCC[C@H]([NH3+])C(=O)[O-]

The same reaction in each source database:
- BiGG METyLATthc (Transport of Methionine by y+LAT1 or y+LAT2 with co-transporter of h in small intestine and kidney): H+ [cytosol] + L-Methionine [cytosol] + L-Arginine [extracellular] = L-Arginine [cytosol] + H+ [extracellular] + L-Methionine [extracellular]
- VMH METyLATthc: h [extracellular] + L-arginine [cytosol] + L-methionine [extracellular] => h [cytosol] + L-arginine [extracellular] + L-methionine [cytosol]
